Relations of Homo sapiens DUSP8 in HumanCyc, through Pathway Commons
The pairs below are inferred automatically from reactions and complexes. Any citations are for those, not for the pair itself.

DUSP8 catalyses a step that precedes the step catalysed by GALNT1 [PMID 7592619, 8690719]; GALNT10; GALNT11; GALNT12; GALNT13; GALNT14; GALNT15; GALNT16; GALNT17; GALNT18; GALNT2; GALNT3; GALNT4; GALNT5; GALNT6; GALNT7; GALNT8; GALNT9; GALNTL6; OGT [PMID 2137449]; SELENOO [PMID 30270044]; TPST1 [PMID 9501187]; TPST2.